MNXR203903: reaction in the MetaNetX namespace

Reaction: D-glucuronate (MNXM1105765) + 2-hydroxyibuprofen(1-) (MNXM1368341) + H(+) (MNXM1) = 2-hydroxy S-ibuprofen-glucuronide (MNXM1560260) + H2O (WATER)
Mass and charge balanced.

The same reaction in each source database:
- VMH 2HIBUP_S_GLCAASE: Water + 2-hydroxy S-ibuprofen-glucuronide => h + D-glucuronate + 2-hydroxy-S-ibuprofen
- VMH 2HIBUP_S_GLCAASEe: Water + 2-hydroxy S-ibuprofen-glucuronide => D-glucuronate + h + 2-hydroxy-S-ibuprofen
- VMH 2HIBUP_S_GLCAASEepp: Water + 2-hydroxy S-ibuprofen-glucuronide => D-glucuronate + h + 2-hydroxy-S-ibuprofen
